# C20 Isoprenoids

SwissLipids class SLM:000508831.
Parent class: Isoprenoids
ChEBI: CHEBI:23849
Lipid structures in the class: 17